D-Alanine metabolism in Staphylococcus aureus
Subsystem of Staphylococcus aureus N315 (BioModels MODEL2007150001), a genome-scale metabolic model of Staphylococcus aureus. It holds 3 reactions and 4 genes.
The model assigns no subsystems; reactions are grouped by the KEGG pathway of their KEGG reaction, so a group may be only a fragment of its pathway.

1. L-Alanine racemase (R00401), EC 5.1.1.1
   L-Alanine <-> D-Alanine  (cytosol)
   Genes: SA1231 or SA1874

2. D-Alanine:2-oxoglutarate aminotransferase (R01148), EC 2.6.1.21
   D-Alanine + 2-Oxoglutarate <-> Pyruvate + D-Glutamate  (cytosol)
   Genes: SA1571

3. D-AlanineD-Alanine ligase (ADP-forming) (R01150), EC 6.3.2.4
   ATP + 2 D-Alanine <-> ADP + Orthophosphate + D-Alanyl-D-alanine  (cytosol)
   Genes: SA1887